A KEGG ortholog group

Functional classification
* KEGG Orthology (KO) > Brite Hierarchies > Protein families: genetic information processing > Ubiquitin system
* Ubiquitin system > Ubiquitin ligases (E3) > Multi subunit Ring-finger type E3 > SCF complex > Target recognizing subunit (F-box)

Name of this ortholog: F-box protein 34
KEGG ortholog K10311
Symbol: FBXO34

Genes in model organisms
* Homo sapiens (human): FBXO34
* Mus musculus (house mouse): Fbxo34
* Rattus norvegicus (rat): Fbxo34
* Danio rerio (zebrafish): fbxo34

References
* Jin J et al. Systematic analysis and nomenclature of mammalian F-box proteins. Genes Dev 18:2573-80 (2004) PMID:15520277
